DBI: innate immunity interactions
Curated in InnateDB. Organism: Homo sapiens.

- Ubiquitination reaction involving DBI and UBB (ubiquitination reaction). deubiquitinase assay, T cell, T-lymphocyte cell line, PMID 24816145